Reaction: diphosphate + sabinene = (2E)-geranyl phosphate
Not balanced or not checked.
Compounds:
- diphosphate (MNXM11; chebi:33019), HO7P2, charge -3, SMILES [H]OP(=O)([O-])OP(=O)([O-])[O-]
- sabinene (MNXM81353; chebi:50027), C10H16, charge 0, SMILES C=C1CCC2(C(C)C)CC12
- (2E)-geranyl phosphate (MNXM731876; chebi:88107), C10H17O4P, charge -2, SMILES CC(C)=CCC/C(C)=C/COP(=O)([O-])[O-]

The same reaction in each source database:
- ModelSEED: (E)-geranyl phosphate = PPi + CPD-4893

Names: RXN-5103; reac_802

Source identifiers: ModelSEED rxn35568
MetaNetX MNXR180965
